PCNA (Homo sapiens): relations recorded in HumanCyc
These relations were computed from reaction records, so a cited paper may support only one of the underlying steps.

PCNA catalyses a step that follows the step catalysed by AGK [PMID 9889000]; CTPS1 [PMID 9889000, 16179339]; CTPS2 [PMID 9889000, 10899599, 16179339]; DGKA [PMID 9889000]; DGKB [PMID 9889000]; DGKD [PMID 9889000]; DGKE [PMID 9889000]; DGKG [PMID 9889000]; DGKH [PMID 9889000]; DGKI [PMID 9889000]; DGKK [PMID 9889000]; DGKQ [PMID 9889000]; DGKZ [PMID 9889000]; GPLD1 [PMID 9889000]; NAPEPLD [PMID 9889000, 16527816]; NME1 [PMID 9889000, 9924799]; NME2 [PMID 9889000, 9924799]; NME2P1 [PMID 9889000]; NME3 [PMID 9889000]; NME4 [PMID 9098850, 9889000]; NME5 [PMID 9889000]; NME6 [PMID 9889000]; NME7 [PMID 9889000]; PLD1 [PMID 9889000, 20359546]; PLD2 [PMID 9889000].
PCNA catalyses a step that follows the step catalysed by PLD3 [PMID 9889000]; PLD4 [PMID 9889000]; PLD6 [PMID 9889000].
PCNA catalyses a step that precedes the step catalysed by CDIPT [PMID 8110188, 9407135, 9889000]; CRLS1 [PMID 9889000, 16457353]; PGS1 [PMID 9889000].